Generalized MEV and MEP pathways leading to downstream isoprenoid products
A Metabolic Dependency for Host Isoprenoids in the Obligate Intracellular Pathogen Rickettsia parkeri Underlies a Sensitivity to the Statin Class of Host-Targeted Therapeutics. Vida Ahyong, et al. mSphere. 2019 Nov-Dec;4(6):e00536-19. PMC6854040, F1

Generalized MEV and MEP pathways leading to downstream isoprenoid products. The green arrows indicate the presence of annotated enzymes encoded in the R. parkeri genome. The gray arrows indicate the absence of annotated enzymes encoded in the R. parkeri genome. The orange arrow indicates the presence of the IDI enzyme from the host genome. The yellow background denotes the upstream isoprenoid pathway, whereas the blue denotes the downstream isoprenoid pathway. The central black arrow and white question mark denote the possible presence of transporters for isoprenoids from the host into the bacteria. Arrows with double hash marks indicate multiple enzymatic steps. Statin drugs inhibit the activity of HMG-CoA reductase and the formation of mevalonate of the MEV pathway. Fosmidomycin is an inhibitor of DXP reductoisomerase of the MEP pathway. Alendronate sodium hydrate is an inhibitor of farnesyl diphosphate synthase. d-Cycloserine (DCS) is an inhibitor of d-alanine racemase and d-alanine-d-alanine ligase.
